Caption: Pathway analysis of the differential metabolites. (A) Pathway analysis of 40 differential metabolites. The size and color of each circle was based on pathway impact value and p-value, respectively. (B) Metabolic pathways were visualized by means of cytoscape software. The differential metabolites in our study were represented by red hexagons. Hexagons with green lines mean that the alteration of the biomarkers in CKD had statistical significance. The size of hexagons indicated the FC of the corresponding metabolite in CKD in relative to controls. In addition, pink hexagons indicated metabolites participating in the metabolic pathway but not been detected in our study. Diamonds mean that the metabolites convert to the products by the reactions.
Paper: Rhubarb Protect Against Tubulointerstitial Fibrosis by Inhibiting TGF-β/Smad Pathway and Improving Abnormal Metabolome in Chronic Kidney Disease. Zhi-Hao Zhang, et al. Front Pharmacol. 2018;9:1029. PMC6146043, F6
Pathway figure: Pathway analysis of the differential metabolites
